One subsystem of Scott2024 - Genome-scale metabolic model of Clostridium luticellarii (BioModels MODEL2411260001), a genome-scale metabolic model of Clostridium luticellarii: 11 reactions and 16 genes.
The model assigns no subsystems; reactions are grouped by the KEGG pathway of their KEGG reaction, so a group may be only a fragment of its pathway.

1. Acetate kinase, EC 2.7.2.15, 2.7.2.1
   Acetate + ATP ⇌ Acetyl phosphate + ADP  (cytosol)
   Genes: CLJU_RS06265 [PRR86419.1]

2. Phosphotransacetylase, EC 2.3.1.8
   Acetyl-CoA + Phosphate ⇌ Acetyl phosphate + Coenzyme A  (cytosol)
   Genes: CLJU_RS06260 [PRR86420.1]

3. Enolase, EC 4.2.1.11
   D-Glycerate 2-phosphate ⇌ H2O + Phosphoenolpyruvate  (cytosol)
   Genes: eno [PRR84693.1]

4. Fructose-bisphosphate aldolase, EC 4.1.2.13
   D-Fructose 1,6-bisphosphate ⇌ Dihydroxyacetone phosphate + Glyceraldehyde 3-phosphate  (cytosol)
   Genes: CLJU_RS01375 [PRR86152.1]

5. Phosphoglycerate mutase, EC 5.4.2.1, 5.4.2.11, 5.4.2.12
   D-Glycerate 2-phosphate ⇌ 3-Phospho-D-glycerate  (cytosol)
   Genes: CLJU_RS19260 [PRR84694.1]

6. Phosphoglycerate dehydrogenase, EC 1.1.1.95
   3-Phospho-D-glycerate + Nicotinamide adenine dinucleotide → 3-Phosphohydroxypyruvate + H+ + Nicotinamide adenine dinucleotide - reduced  (cytosol)
   Genes: CLJU_RS00470 [PRR84887.1] or CLJU_RS01885 [PRR82779.1] or CLJU_RS05680 [PRR85058.1] or CLJU_RS05700 [PRR85054.1]

7. Phosphoserine transaminase, EC 2.6.1.52
   3-Phosphohydroxypyruvate + L-Glutamate → 2-Oxoglutarate + O-Phospho-L-serine  (cytosol)
   Genes: CLJU_RS00465 [PRR84886.1]

8. Phosphoserine phosphatase (L-serine), EC 3.1.3.3
   H2O + O-Phospho-L-serine → Phosphate + L-Serine  (cytosol)
   Genes: CLJU_RS04615 [PRR85223.1]

9. Glycine hydroxymethyltransferase, reversible, EC 2.1.2.1
   L-Serine + 5,6,7,8-Tetrahydrofolate ⇌ Glycine + H2O + 5,10-Methylenetetrahydrofolate  (cytosol)

10. Dihydroxyacetone kinase, EC 2.7.1.29
   ATP + Dihydroxyacetone → ADP + Dihydroxyacetone phosphate + H+  (cytosol)
   Genes: PRR80815.1 and PRR80816.1 and PRR80817.1

11. Malate dehydrogenase, EC 1.1.1.37, 1.1.1.299
   L-Malate + Nicotinamide adenine dinucleotide ⇌ H+ + Nicotinamide adenine dinucleotide - reduced + Oxaloacetate  (cytosol)
   Genes: CLJU_RS12495 [PRR85912.1] or PRR86075.1

Subsystem: Methane metabolism